Curated chemical-gene interactions, Comparative Toxicogenomics Database
Organism: Mus musculus

Interactions in context:
- the compound inhibits the reaction [lipopolysaccharide, E coli O55-B5 results in decreased expression of CDHR3 mRNA] (PMID 37671635)
- the compound inhibits the reaction [lipopolysaccharide, E coli O55-B5 results in decreased expression of DRD2 mRNA] (PMID 37671635)
- the compound inhibits the reaction [lipopolysaccharide, E coli O55-B5 results in increased expression of HHEX mRNA] (PMID 37671635)
- the compound inhibits the reaction [lipopolysaccharide, E coli O55-B5 results in increased expression of IFITM6 mRNA] (PMID 37671635)
- the compound inhibits the reaction [lipopolysaccharide, E coli O55-B5 results in increased expression of IL1B protein] (PMID 37671635)
- the compound inhibits the reaction [lipopolysaccharide, E coli O55-B5 results in decreased expression of and results in decreased phosphorylation of JAK2 protein] (PMID 37671635)
- the compound inhibits the reaction [lipopolysaccharide, E coli O55-B5 results in increased expression of NPPB protein] (PMID 37671635)
- the compound inhibits the reaction [lipopolysaccharide, E coli O55-B5 results in increased expression of SLFN4 mRNA] (PMID 37671635)
- the compound inhibits the reaction [lipopolysaccharide, E coli O55-B5 results in decreased expression of and results in decreased phosphorylation of STAT3 protein] (PMID 37671635)
- the compound inhibits the reaction [lipopolysaccharide, E coli O55-B5 results in increased expression of TLR6 mRNA] (PMID 37671635)
- the compound inhibits the reaction [lipopolysaccharide, E coli O55-B5 results in increased expression of TNF protein] (PMID 37671635)
- the compound inhibits the reaction [lipopolysaccharide, E coli O55-B5 results in increased expression of TNNI3 protein] (PMID 37671635)

Effects on cell and tissue processes:
- the compound inhibits the reaction [lipopolysaccharide, E coli O55-B5 results in increased apoptotic process], in Myocardium (PMID 37671635)
- the compound inhibits the reaction [lipopolysaccharide, E coli O55-B5 results in increased inflammatory response], in Myocardium (PMID 37671635)

Compound: MW167 (MeSH C432344)
